A KEGG ortholog group

Name of this ortholog: intraflagellar transport protein 22
KEGG ortholog K07935
Symbol: IFT22, RABL5

Genes in model organisms:
* Homo sapiens (human): IFT22
* Caenorhabditis elegans (nematode): ifta-2
* Rattus norvegicus (rat): Ift22
